MNXR119942: reaction in the MetaNetX namespace

Reaction: 4-hydroxybenzyl alcohol (MNXM107505) + 2 Cu(2+) (MNXM731166) = 2 H(+) (MNXM1) + 4-hydroxybenzaldehyde (MNXM577) + 2 Cu(+) (MNXM734750)
Mass and charge balanced.
Compounds:
- 4-hydroxybenzyl alcohol (MNXM107505; chebi:67410), C7H8O2, charge 0, SMILES OCC1=CC=C(O)C=C1
- Cu(2+) (MNXM731166; chebi:29036), Cu, charge 2, SMILES [Cu+2]
- H(+) (MNXM1; mnx:PROTON), H, charge 1, SMILES [H+]
- 4-hydroxybenzaldehyde (MNXM577; chebi:17597), C7H6O2, charge 0, SMILES O=CC1=CC=C(O)C=C1
- Cu(+) (MNXM734750; chebi:49552), Cu, charge 1, SMILES [Cu+]

The same reaction in each source database:
- MetaCyc RXN-16205: 4-hydroxybenzyl alcohol + 2 an oxidized azurin => 4-hydroxybenzaldehyde + 2 a reduced azurin + 2 H+
